C2: pathway-derived functional interactions
Reactome functional interaction network. Organism: Homo sapiens.

C2 acts on [catalysis, same complex, shared input] C3.
C2 acts on [catalysis] C5.
C2 is acted on by [catalysis] C1QA, C1QB, C1QC, C1R, C1S, COLEC10, COLEC11, FCN1, FCN2, FCN3, IGHG1, IGHG2, IGHG3, IGHG4, IGHV, IGHV1-2, IGHV1-46, IGHV1-69, IGHV2-5, IGHV2-70, IGHV3-11, IGHV3-13, IGHV3-23, IGHV3-30, IGHV3-33, IGHV3-48, IGHV3-53, IGHV3-7, IGHV3-9, IGHV4-34, IGHV4-39, IGHV4-59, IGHV7-81, IGKC, IGKV1-12, IGKV1-16, IGKV1-17, IGKV1-33, IGKV1-39, IGKV1-5, IGKV1D-12, IGKV1D-16, IGKV2-29, IGKV2-30, IGKV2D-28, IGKV2D-30, IGKV2D-40, IGKV3-11, IGKV3-15, IGKV3-20, IGKV3D-20, IGKV4-1, IGKV5-2, IGLC1, IGLC2, IGLC3, IGLC6, IGLC7, IGLV, IGLV1-40, IGLV1-44, IGLV1-47, IGLV1-51, IGLV2-11, IGLV2-14, IGLV2-23, IGLV2-8, IGLV3-1, IGLV3-19, IGLV3-21, IGLV3-25, IGLV3-27, IGLV6-57, IGLV7-43, MASP1, MASP2, MBL2, V1-11, V1-13, V1-16, V1-20, V1-3, V1-5, V1-7, V1-9, V2-11, V2-15, V2-17, V2-19, V2-8, V3-2, V3-3, V3-4, V4-1, V4-2, V4-6, V5-1, V5-4, V5-6.
C2 is functionally linked, without direction, to [same complex, shared input] C4A, C4B, C4BPA, C4BPB, CD55, CR1.